ROR1 (Homo sapiens): relations recorded in PhosphoSitePlus

ROR1 controls phosphorylation of ERBB3 [PMID 18180459, 20190765, 20736484, 21437283, 23882028, 24919575 and 1 more].